Acute promyelocytic leukemia
KEGG disease H02542
Category: Cancer

Acute promyelocytic leukemia (APL) is the most malignant form of acute myeloid leukemia (AML) with a severe bleeding tendency and a fatal course of only weeks. Morphologically, it is identified as AML-M3 by the FAB classification. APL is characterized by a balanced reciprocal translocation between chromosomes 15 and 17, which results in the fusion between the promyelocytic leukemia (PML) gene and retinoic acid receptor alpha (RARA). The majority of APL patients present with the classic PML-RARA translocation. However, approximately 5% of patients with APL have a non- characteristic translocation. Other chimeric proteins have been observed including PLZF-RARA, NUMA1-RARA, and so on.

[Genes]
  PML-RARA (translocation) (PML nuclear body scaffold; retinoic acid receptor alpha)
  PLZF-RARA (translocation) (zinc finger and BTB domain containing 16)
  NUMA1-RARA (translocation) (nuclear mitotic apparatus protein 1)

[Drugs]
  Arsenic trioxide

[Parent group]
  Acute myeloid leukemia

[Classification]
  Human diseases in ICD-11 classification > 02 Neoplasms > Neoplasms of haematopoietic or lymphoid tissues > 2A60  Acute myeloid leukaemias and related precursor neoplasms

[Cross-references]
  ICD-11: 2A60.0
  MeSH: D015473
  OMIM: 612376

[References]
  Jimenez JJ et al. Acute promyelocytic leukemia (APL): a review of the literature. Oncotarget 11:992-1003 (2020) doi:10.18632/oncotarget.27513
  Wang ZY and Chen Z. Acute promyelocytic leukemia: from highly fatal to highly curable. Blood 111:2505-15 (2008) doi:10.1182/blood-2007-07-102798
  Chen SJ et al. Rearrangements of the retinoic acid receptor alpha and promyelocytic leukemia zinc finger genes resulting from t(11;17)(q23;q21) in a patient with acute promyelocytic leukemia. J Clin Invest 91:2260-7 (1993) PMID:8387545
  Wells RA et al. Fusion of retinoic acid receptor alpha to NuMA, the nuclear mitotic apparatus protein, by a variant translocation in acute promyelocytic leukaemia. Nat Genet 17:109-13 (1997) PMID:9288109
